(2S,3R)-Flavan-3-ol
KEGG compound C21379

[Properties]
- Formula: C15H14O2
- Exact mass: 226.0994
- Mol weight: 226.27

[Reactions]
- (2S,3R)-Flavan-3-ol + 2 NADP+ <=> Anthocyanidin with a 3-hydroxy group + 2 NADPH + H+ (R11426, EC 1.3.1.112)

[Comment]
- Generic compound in reaction hierarchy

[Cross-references]
- PubChem: 319902609
- ChEBI: 182419
